2,5-Dichloro-cis,cis-muconate (cpd04370) in ModelSEED biochemistry

formula C6H2Cl2O4, charge -2, mass 208.0; SMILES O=C([O-])/C(Cl)=C\C=C(\Cl)C(=O)[O-]; InChIKey HECLTTZJJYETPR-ZPUQHVIOSA-L

Synonyms: (2E,4E)-2,5-dichlorohexa-2,4-dienedioate; (2E,4E)-2,5-dichloromuconate; 2,5-dichloro-cis,cis-muconic acid

KEGG C07095; MetaCyc 25-DICHLORO-CISCIS-MUCONATE; ChEBI 19375

Formed in:
- Cl- + trans-2-Chlorodienelactone => 2,5-Dichloro-cis,cis-muconate (rxn03693, EC 5.5.1.7)
- O2 + 3,6-Dichlorocatechol => 2 H+ + 2,5-Dichloro-cis,cis-muconate (rxn03709, EC 1.13.11.-)
- 2-chloro-2-(4-chloro-5-oxo-2H-furan-2-yl)acetate => H+ + 2,5-Dichloro-cis,cis-muconate (rxn47607)